Regulog: SAH_riboswitch - Various betaproteobacteria
Species: Various betaproteobacteria
Database: RegPrecise 3
Biological process: Methionine metabolism
Effector: S-adenosylhomocysteine
Regulator family: RF01057
Regulator type: RNA regulatory element
Genomes: Thiobacillus denitrificans (3 genes); Azoarcus sp. EbN1 (3 genes); Dechloromonas aromatica RCB (5 genes); Thauera sp. MZ1T (4 genes); Nitrosomonas europaea ATCC 19718 (2 genes); Chromobacterium violaceum ATCC 12472 (2 genes); Methylobacillus flagellatus KT (3 genes); Nitrosospira multiformis ATCC 25196 (2 genes); Methylophilales bacterium HTCC2181 (2 genes); Laribacter hongkongensis HLHK9 (1 genes); Methylotenera mobilis JLW8 (3 genes)

Regulated gene orthologs, most conserved first:
- ahcY (Adenosylhomocysteinase (EC 3.3.1.1)): 11 of 11 genomes (Tbd_2519, ebA1874, Daro_0186, Tmz1t_3842, NE0660, CV0965, Mfla_0193, Nmul_A2540, MB2181_00490, LHK_00674, Mmol_2191)
- metF (5,10-methylenetetrahydrofolate reductase (EC 1.5.1.20)): 10 of 11 genomes (Tbd_2517, ebA1875, Daro_0183, Tmz1t_3844, NE0661, CV0966, Mfla_0191, Nmul_A2539, MB2181_00485, Mmol_2189)
- PF04020 (Predicted membrane protein): 4 of 11 genomes (Tbd_2518, Daro_0185, Mfla_0192, Mmol_2190)
- metH (5-methyltetrahydrofolate--homocysteine methyltransferase (EC 2.1.1.13)): 3 of 11 genomes (ebA3184, Daro_0046, Tmz1t_0606)
- COG1189 (S-adenosyl-L-methionine-dependent RNA binding methyltransferase): 2 of 11 genomes (Daro_0184, Tmz1t_3843)
